SynGO synapse annotation of Camk2g
Organism: Rattus norvegicus
Type: Gene Ontology causal activity model
Rationale: Figure 4: Immuno-gold labeling of γCaMKII (CAMK2G) in the dendritic shaft is near postsynaptic synapses of cultured hippocampal neurons. Following stimulation with 30 μmol/L NMDA, co-localization of CAMK2G and PSD95 (DLG4) is increased. "A remarkable feature of γCaMKII expression is that it is highly enriched in inhibitory interneurons (e.g., parvalbumin-positive neurons), with relatively fewer excitatory neurons in the hippocampus and cortex (PMID:33548174)." Authors used immunofluorescence imaging to corroborate this by co-staining alpha- and gamma-CaMKII in cultured hippocampal neurons, and observed: "We found strong expression of γCaMKII in αCaMKII-negative neurons, which had few spines and were likely interneurons (Fig. 3C, D)".. Experimental description: MYM: "Hippocampal neurons were cultured from Sprague-Dawley rat pups at postnatal days 0-1." antibody / target sequence: rabbit anti-γCaMKII antibody (1:500, ab01) rat γCaMKII shRNA sequence (5'-TGGCCTGGCCATCGAAGTGCA-3') was subcloned into the pLVTHM vector (12247, Addgene, Watertown, USA) following the manufacturers' protocol.
Gene products: Camk2g

Annotated activities:
1. activity of Camk2g [PMID 35290589]
   occurs in: postsynaptic cytosol (part of glutamatergic synapse (part of hippocampal formation)) [PMID 35290589]